Pathway figure: Potential mechanism by which viridicatol (VDC), derived from deep‐sea fungus, enhances osteoblastogenesis through modulation of the Wnt/SHN3 signaling pathway
Paper: PMC12140338
Possible Homo sapiens genes, matched automatically to the figure's text: CTNNB1, APC, GSK3B, RUNX2, ALPL, SP7, IBSP, BGLAP
